Parturition-specific signaling networks constructed using shortest paths and differential expression data
Myometrial Transcriptional Signatures of Human Parturition. Zachary Stanfield, et al. Front Genet. 2019;10:185. PMC6452569, FIGURE 8

Parturition-specific signaling networks constructed using shortest paths and differential expression data. Shortest paths were calculated on a curated, directed, weighted signaling network. Shortest paths were obtained from each of the three pathway initiator proteins (PGR, IL1R1, ADCY; chosen to represent progesterone, inflammatory, and cAMP signaling) to each downstream target gene. Nodes in the network were weighted based on gene loadings from the dominant singular vector when performing SVD on the combined expression matrix (3 studies; 12622 genes × 71 samples). (A) A general parturition signaling network. Target genes consisted of the top 50 genes associated with the non-laboring and laboring sample groups (100 total input genes). Nodes were weighted such that those with strong phenotype associations had the lowest cost. Paths falling in the top 50%, in terms of lowest costs, were retained. (B) A parturition signaling network prior to labor (i.e., quiescence). Target genes consisted of the top 50 genes associated with the non-laboring sample groups. Nodes were weighted such that genes highly expressed in the non-laboring samples had low costs, those with roughly equal expression across the two phenotypes had a medium cost, and genes with higher expression in the laboring samples had high cost. (C) A parturition signaling network during labor. Target genes consisted of the top 50 genes associated with the non-laboring sample groups. Nodes were weighted opposite of the quiescent network in (B). All paths were retained for the networks in (B,C). Networks were visualized in Cytoscape. Node shapes are based on function/pathway location, node colors correspond to their respective weights, and edge width is proportional to the weights in the original network (thicker meaning higher confidence).

Text mining of the figure suggests these Homo sapiens genes: PGR, PRKX, RXRA, TRAF2, PRMT2, CASP3, MAPK1, RELA, AR, RARA, OSM, BATF3, MYC, ACACB, COPZ2, EIF4A1, IER3, SOD2, ITPR1, CEBPA, NAMPT, MT2A, MYO1G, PTN, SPHK1, PNP, MT1A, PLAUR, UBE2D4, HADH, PFKFB3, PIM1, CD34, ZBTB4, MAPK9, PRKACA, DAB2, HRAS, YWHAZ, RAP1B, PTK2, MYO10, PEBP1, VHL, NFYC, CCDC6, DCAF6, CRYZ, AHNAK, PFN2, VDR, SRC, BAD, EP300, SFN, MDM2, PIM3, EIF4A3, ANPEP
